Reaction: Methionine sulfoximine [side 1] = Methionine sulfoximine [side 2]
Mass and charge balanced. Transport between compartments.

The same reaction in each source database:
- BiGG: Methionine sulfoximine [model boundary] = Methionine sulfoximine [extracellular]
- BiGG: Methionine sulfoximine [periplasm] = Methionine sulfoximine [extracellular]
- BiGG: Methionine sulfoximine [cytosol] = Methionine sulfoximine [periplasm]

Names: Methionine sulfoximine exchange; Methionine sulfoximine transport periplasm; Methionine sulfoximine transport citoplasm

Source identifiers: BiGG EX_mtsoxin_e, BiGG MTSOXINtex, BiGG MTSOXINtpp
MetaNetX MNXR156935
